Ptprj (MGI:MGI:104574)
GO-CAM causal activity model. Organism: Mus musculus.

Annotated activities:
- Ptprj acts causally upstream of or within oligodendrocyte differentiation [PMID 19139271]
- Ptprj acts causally upstream of or within heart development [PMID 12588999]
- Ptprj acts causally upstream of or within vasculogenesis [PMID 12588999]